A KEGG ortholog group

[Reactions catalysed]
- Ubiquinone + NADH + H+ + 4 H+ <=> Ubiquinol + NAD+ + 4 H+ (R11945)

[Pathways]
- Oxidative phosphorylation (map00190)
- Metabolic pathways (map01100)

[Modules]
- NAD(P)H:quinone oxidoreductase, chloroplasts and cyanobacteria (M00145)

[Functional classification]
- Enzymes > 7. Translocases > 7.1  Catalysing the translocation of protons > 7.1.1  Linked to oxidoreductase reactions > 7.1.1.2  NADH:ubiquinone reductase (H+-translocating)

This ortholog is NAD(P)H-quinone oxidoreductase subunit 4L.
KEGG ortholog K05576
Symbol: ndhE
EC: 7.1.1.2

[Genes in model organisms]
- Arabidopsis thaliana (thale cress): ndhE
- Oryza sativa japonica (Japanese rice): ndhE
- Synechocystis sp. PCC 6803: ndhE

[Cross-references]
- COG: COG0713
- GO: 0008137
